iEC1344_C: Threonine and Lysine Metabolism
Organism: Escherichia coli C
20 reactions and 21 genes.
The model file names no subsystems; reactions are grouped by the subsystem or pathway that their identifiers have in BiGG, VMH, KEGG or MetaCyc, so a group may be only a fragment of its pathway.

1. L-allo-threonine dehydrogenase (ATHRDHr), EC 1.1.1.381
   L-Allo-threonine + Nicotinamide adenine dinucleotide phosphate ⇌ L-2-Amino-3-oxobutanoate + H+ + Nicotinamide adenine dinucleotide phosphate - reduced  (cytosol)
   Genes: YdfG

2. L-2-amino-3-oxobutanoate decarboxylation (spontaneous) (AOBUTDs), EC 1.1.1.381
   L-2-Amino-3-oxobutanoate + H+ → Aminoacetone + CO2  (cytosol)
   Genes: none (spontaneous)

3. Aminopropanol dehydrogenase reversible (APPLDHr), EC 2.3.1.37, 1.1.1.75
   Aminoacetone + H+ + Nicotinamide adenine dinucleotide - reduced ⇌ 1-Aminopropan-2-ol + Nicotinamide adenine dinucleotide  (cytosol)
   Genes: GldA

4. Aspartate kinase (ASPK), EC 2.7.2.4
   L-Aspartate + ATP ⇌ 4-Phospho-L-aspartate + ADP  (cytosol)
   Genes: ThrA or MetL or LysC

5. Aspartate-semialdehyde dehydrogenase (ASAD), EC 1.2.1.11
   L-Aspartate 4-semialdehyde + Nicotinamide adenine dinucleotide phosphate + Phosphate ⇌ 4-Phospho-L-aspartate + H+ + Nicotinamide adenine dinucleotide phosphate - reduced  (cytosol)
   Genes: Asd

6. Homoserine dehydrogenase (NADPH) (HSDy), EC 1.1.1.3
   L-Homoserine + Nicotinamide adenine dinucleotide phosphate ⇌ L-Aspartate 4-semialdehyde + H+ + Nicotinamide adenine dinucleotide phosphate - reduced  (cytosol)
   Genes: MetL or ThrA

7. Dihydrodipicolinate synthase (DHDPS)
   L-Aspartate 4-semialdehyde + Pyruvate → 2,3-Dihydrodipicolinate + 2 H2O + H+  (cytosol)
   Genes: DapA

8. Dihydrodipicolinate reductase (NADPH) (DHDPRy), EC 1.3.1.26
   2,3-Dihydrodipicolinate + H+ + Nicotinamide adenine dinucleotide phosphate - reduced → Nicotinamide adenine dinucleotide phosphate + 2,3,4,5-Tetrahydrodipicolinate  (cytosol)
   Genes: DapB

9. Tetrahydrodipicolinate succinylase (THDPS), EC 2.3.1.117
   H2O + Succinyl-CoA + 2,3,4,5-Tetrahydrodipicolinate → Coenzyme A + N-Succinyl-2-L-amino-6-oxoheptanedioate  (cytosol)
   Genes: DapD

10. Succinyldiaminopimelate transaminase (SDPTA), EC 2.6.1.17
   2-Oxoglutarate + N-Succinyl-LL-2,6-diaminoheptanedioate ⇌ L-Glutamate + N-Succinyl-2-L-amino-6-oxoheptanedioate  (cytosol)
   Genes: ArgD

11. Homoserine kinase (HSK), EC 2.7.1.39
   ATP + L-Homoserine → ADP + H+ + O-Phospho-L-homoserine  (cytosol)
   Genes: ThrB

12. Threonine synthase (THRS), EC 4.2.3.1
   H2O + O-Phospho-L-homoserine → Phosphate + L-Threonine  (cytosol)
   Genes: ThrC

13. Threonine aldolase (THRA), EC 4.1.2.5, 4.1.2.48
   L-Threonine → Acetaldehyde + Glycine  (cytosol)
   Genes: GlyA or LtaE

14. Phospho-L-threonine phosphatase (periplasmic) (PTHRpp), EC 3.1.3
   H2O + L-Threonine O-3-phosphate → Phosphate + L-Threonine  (periplasm)
   Genes: AphA

15. Succinyl-diaminopimelate desuccinylase (SDPDS), EC 3.5.1.18
   H2O + N-Succinyl-LL-2,6-diaminoheptanedioate → LL-2,6-Diaminoheptanedioate + Succinate  (cytosol)
   Genes: DapE

16. Diaminopimelate epimerase (DAPE), EC 5.1.1.7
   LL-2,6-Diaminoheptanedioate ⇌ Meso-2,6-Diaminoheptanedioate  (cytosol)
   Genes: DapF

17. Diaminopimelate decarboxylase (DAPDC), EC 4.1.1.20
   Meso-2,6-Diaminoheptanedioate + H+ → CO2 + L-Lysine  (cytosol)
   Genes: LysA

18. Lysine decarboxylase (LYSDC), EC 4.1.1.18
   H+ + L-Lysine → 1,5-Diaminopentane + CO2  (cytosol)
   Genes: LdcC or CadA

19. Lysine 2,3-aminomutase (LYSAM), EC 5.4.3.2
   L-Lysine ⇌ (3S)-3,6-Diaminohexanoate  (cytosol)
   Genes: YjeK

20. L-allo-Threonine Aldolase (THRA2)
   L-Allo-threonine → Acetaldehyde + Glycine  (cytosol)
   Genes: GlyA or LtaE

Genes: YdfG, GldA, LysA, DapF, DapB, DapA, Asd, ThrA, MetL, LysC, ThrB, LdcC, CadA, AphA, DapE, ArgD, DapD, GlyA, LtaE, ThrC, YjeK